CSM4 (SGD:S000006121)
Organism: Saccharomyces cerevisiae S288C
Type: Gene Ontology causal activity model

Annotated activities:
- CSM4 has cytoskeleton-nuclear membrane anchor activity [PMID 32059771]
- CSM4 acts in meiotic chromosome segregation [PMID 11470404]
- CSM4 acts in meiotic telomere clustering [PMID 18818742]
- CSM4 acts in homologous chromosome pairing at meiosis [PMID 21339478]
- CSM4 acts in regulation of reciprocal meiotic recombination [PMID 18818741]
Other statements:
- CSM4 (located in chromosome, telomeric region) [PMID 18585352]
- CSM4 (located in endoplasmic reticulum membrane) [PMID 12514182]
- CSM4 (located in nuclear outer membrane) [PMID 32059771]
- CSM4 (part of meiotic nuclear membrane microtubule tethering complex) [PMID 32059771]